Organism: Homo sapiens

Regulation collected from pathway and interaction resources:
ESR1 (Estrogen receptor) regulates transcription of [this gene product] [HTRIdb; PMID 18414489]
Transcription factors without a cited paper, each regulates transcription of [this gene product]: E2F1 [PAZAR, RegNetwork, TRED, DoRothEA confidence A]

Intercellular roles and location: intracellular

Target: MCMDC2
Identifier: Q4G0Z9
Protein name: Minichromosome maintenance domain-containing protein 2